Participants:
- 2-methylbutanoyl-CoA [2-methylbutanoyl-CoA(4−)]: CHEBI:57336; formula C26H40N7O17P3S, charge -4; SMILES CCC(C)C(=O)SCCNC(=O)CCNC(=O)[C@H](O)C(C)(C)COP(=O)([O-])OP(=O)([O-])OC[C@H]1O[C@@H](n2cnc3c(N)ncnc32)[C@H](O)[C@@H]1OP(=O)([O-])[O-]
- (R)-carnitine: CHEBI:16347; formula C7H15NO3, charge 0; SMILES C[N+](C)(C)C[C@H](O)CC(=O)[O-]
- O-2-methylbutanoyl-(R)-carnitine [(R)-2-methylbutyrylcarnitine]: CHEBI:84840; formula C12H23NO4, charge 0; SMILES CCC(C)C(=O)O[C@H](CC(=O)[O-])C[N+](C)(C)C
- CoA [coenzyme A(4−)]: CHEBI:57287; formula C21H32N7O16P3S, charge -4; SMILES CC(C)(COP(=O)([O-])OP(=O)([O-])OC[C@H]1O[C@@H](n2cnc3c(N)ncnc32)[C@H](O)[C@@H]1OP(=O)([O-])[O-])[C@@H](O)C(=O)NCCC(=O)NCCS
Reaction SMILES (left to right): CCC(C)C(=O)SCCNC(=O)CCNC(=O)[C@H](O)C(C)(C)COP(=O)([O-])OP(=O)([O-])OC[C@H]1O[C@@H](N2C=NC3=C2N=CN=C3N)[C@H](O)[C@@H]1OP(=O)([O-])[O-].C[N+](C)(C)C[C@H](O)CC(=O)[O-]>>CCC(C)C(=O)O[C@H](CC(=O)[O-])C[N+](C)(C)C.CC(C)(COP(=O)([O-])OP(=O)([O-])OC[C@H]1O[C@@H](N2C=NC3=C2N=CN=C3N)[C@H](O)[C@@H]1OP(=O)([O-])[O-])[C@@H](O)C(=O)NCCC(=O)NCCS
Status: approved, chemically balanced.

Enzymes curated in Swiss-Prot (4 proteins, 4 organisms):
- Homo sapiens (Human): CRAT, Carnitine O-acetyltransferase (P43155; physiological direction left-to-right; experimental; PMID:23485643)
- Columba livia (Rock dove): CRAT, Carnitine O-acetyltransferase (P52826; physiological direction left-to-right; by similarity)
- Mus musculus (Mouse): Crat, Carnitine O-acetyltransferase (P47934; physiological direction left-to-right; by similarity)
- Rattus norvegicus (Rat): Crat, Carnitine O-acetyltransferase (Q704S8; physiological direction left-to-right; by similarity)

Literature: PMID:23485643

These participants make up RHEA:44992: 2-methylbutanoyl-CoA + (R)-carnitine = O-2-methylbutanoyl-(R)-carnitine + CoA
Specific form of: (R)-carnitine + an acyl-CoA = an O-acyl-(R)-carnitine + CoA (RHEA:45068); a fatty acyl-CoA + (R)-carnitine = a fatty acyl-L-carnitine + CoA (RHEA:78751)
